# Sporulenol <=> Tetraprenyl-beta-curcumene + H2O
KEGG reaction R10269

[Equation]
Sporulenol <=> Tetraprenyl-beta-curcumene + H2O

[Compounds]
- H2O (C00001, H2O)
- Tetraprenyl-beta-curcumene (C20276, C35H56)
- Sporulenol (C20475, C35H58O)

[Substrate-product pairs]
- Tetraprenyl-beta-curcumene / Sporulenol (RC03098)

[Enzymes]
- sporulenol synthase (EC 4.2.1.137)

[Cross-references]
- RHEA: 34258
